Verapamil Action Pathway
Source: PathBank, through Pathway Commons. Organism: Homo sapiens.
Genes (45): ABCC8, ABCC9, ALG10B, ATP1A1, ATP1A2, ATP1A3, ATP1A4, ATP1B1, ATP1B2, ATP1B3, CACNA1C, CACNA1G, CACNA1H, CACNA2D2, CACNB1, DLG1, FXYD2, HCN4, KCNA5, KCND3, KCNE1, KCNE2, KCNH2, KCNIP2, KCNJ11, KCNJ2, KCNJ3, KCNJ4, KCNJ5, KCNJ8, KCNK1, KCNQ1, RYR2, SCN5A, SCNN1A, SCNN1B, SCNN1D, SCNN1G, SLC8A1, SNTA1, SNTB1, SNTB2, TPM1, TPM2, TRPV5
Small molecules (3): calcium(2+); potassium(1+); sodium(1+)
The pairs below are inferred automatically from reactions and complexes. Any citations are for those, not for the pair itself.

Relations between its molecules:
- Each of ABCC8, ABCC9, KCNA5, KCND3, KCNE1, KCNE2, KCNH2, KCNIP2, KCNJ11, KCNJ2, KCNJ3, KCNJ4, KCNJ5, KCNJ8, KCNK1, KCNQ1 catalyses a step that precedes the step catalysed by ATP1A1, ATP1A2, ATP1A3, ATP1A4, ATP1B1, ATP1B2, ATP1B3, FXYD2 [PMID 2430951, 2477373, 2559024, 2838329, 8798450, 8918259 and 64 more]; HCN4.
- Each of ALG10B, SNTA1, SNTB1, SNTB2 catalyses a step that precedes the step catalysed by ATP1A1, ATP1A2, ATP1A3, ATP1A4, ATP1B1, ATP1B2, ATP1B3, FXYD2, HCN4.
- Each of ATP1A1, ATP1A2, ATP1A3, ATP1A4, ATP1B1, ATP1B2, ATP1B3, FXYD2 catalyses a step that precedes the step catalysed by ABCC8, ABCC9, KCNA5, KCND3, KCNE1, KCNE2, KCNH2, KCNIP2, KCNJ11, KCNJ2, KCNJ3, KCNJ4, KCNJ5, KCNJ8, KCNK1, KCNQ1 [PMID 2430951, 2477373, 2559024, 2838329, 8798450, 8918259 and 64 more]; ALG10B, SNTA1, SNTB1, SNTB2; DLG1, SCN5A, SCNN1A, SCNN1B, SCNN1D, SCNN1G [PMID 1309946, 1325650, 2430951, 2477373, 2559024, 2838329 and 51 more]; SLC8A1 [PMID 1374913, 2430951, 2477373, 2559024, 2838329, 8021246 and 12 more].
- Each of CACNA1C, CACNA2D2, CACNB1, TRPV5 catalyses a step that precedes the step catalysed by RYR2; SLC8A1 [PMID 1309948, 1374913, 2457808, 2844759, 5961668, 6218823 and 54 more].
- Each of CACNA1G, CACNA1H catalyses a step that precedes the step catalysed by RYR2, SLC8A1.
- Each of DLG1, SCN5A, SCNN1A, SCNN1B, SCNN1D, SCNN1G catalyses a step that precedes the step catalysed by ATP1A1, ATP1A2, ATP1A3, ATP1A4, ATP1B1, ATP1B2, ATP1B3, FXYD2 [PMID 1309946, 1325650, 2430951, 2477373, 2559024, 2838329 and 51 more]; HCN4.
- HCN4 catalyses a step that precedes the step catalysed by ABCC8, ALG10B, DLG1, KCNA5, KCND3, KCNE1, KCNE2, KCNH2, KCNIP2, KCNJ2, KCNJ3, KCNJ4, KCNJ5, KCNJ8, KCNK1, KCNQ1, SCN5A, SCNN1A, SCNN1B, SCNN1D, SCNN1G, SLC8A1, SNTA1, SNTB1, SNTB2; ABCC9, KCNJ11 [PMID 9023774, 9230439, 9452476, 9831708, 10025409, 10219239 and 55 more].
- SLC8A1 catalyses a step that precedes the step catalysed by ATP1A1, ATP1A2, ATP1A3, ATP1A4, ATP1B1, ATP1B2, ATP1B3, FXYD2 [PMID 1374913, 2430951, 2477373, 2559024, 2838329, 8021246 and 12 more]; CACNA1C, CACNA2D2, CACNB1, TRPV5 [PMID 1309948, 1374913, 2457808, 2844759, 5961668, 6218823 and 54 more]; CACNA1G, CACNA1H, HCN4.
- Each of ABCC8, ABCC9, KCNA5, KCND3, KCNE1, KCNE2, KCNH2, KCNIP2, KCNJ11, KCNJ2, KCNJ3, KCNJ4, KCNJ5, KCNJ8, KCNK1, KCNQ1 controls transport of the chemical potassium(1+) [PMID 9023774, 9230439, 9452476, 9831708, 10025409, 10219239 and 51 more].
- Each of ALG10B, DLG1 controls transport of the chemical potassium(1+).
- Each of ATP1A1, ATP1A2, ATP1A3, ATP1A4, ATP1B1, ATP1B2, ATP1B3 controls transport of the chemical sodium(1+) [PMID 2430951, 2477373, 2559024, 2838329, 8798450, 8918259 and 7 more]; potassium(1+) [PMID 2430951, 2477373, 2559024, 2838329, 8798450, 8833915 and 10 more].
- Each of CACNA1C, CACNA2D2 controls transport of the chemical calcium(2+) [PMID 1309948, 2457808, 2844759, 5961668, 6218823, 7641683 and 63 more].
- Each of CACNA1G, CACNA1H controls transport of the chemical calcium(2+).
- Each of CACNB1, TRPV5 controls transport of the chemical calcium(2+) [PMID 1309948, 2457808, 2844759, 5961668, 6218823, 8107964 and 49 more].
- FXYD2 controls transport of the chemical potassium(1+), sodium(1+) [PMID 2430951, 2477373, 2559024, 2838329, 8798450, 8918259 and 7 more].
- HCN4 controls transport of the chemical sodium(1+); potassium(1+) [PMID 9023774, 9230439, 9452476, 9831708, 10025409, 10219239 and 51 more].
- RYR2 controls transport of the chemical calcium(2+) [PMID 2298749, 2321095, 2536303, 7588753, 8809036, 9395096 and 10 more].
- Each of SCN5A, SCNN1A, SCNN1B, SCNN1D, SCNN1G controls transport of the chemical sodium(1+) [PMID 1309946, 1325650, 7720699, 8626462, 8987816, 9037075 and 38 more].
- SLC8A1 controls transport of the chemical calcium(2+), sodium(1+) [PMID 1374913, 8021246, 12406570, 20298697, 26421717].
- Each of SNTA1, SNTB1, SNTB2 controls transport of the chemical sodium(1+).
- Found in complexes with one another: ATP1A1, ATP1A2, ATP1A3, ATP1A4, ATP1B1, ATP1B2, ATP1B3, FXYD2 [PMID 14681455, 18075585, 19542013, 21228272, 25772291, 35803952 and 1 more].
- Found in complexes with one another: ABCC8, ABCC9, KCNJ11, KCNJ8 [PMID 9182806, 9382894, 9488482, 9831708, 10194514, 14681455 and 6 more].
- Found in complexes with one another: SCN5A, SNTA1, SNTB1, SNTB2 [PMID 14681455, 19899002, 29068540].
- Found in complexes with one another: ALG10B, KCNE2, KCNH2 [PMID 10219239, 14681455].
- Found in complexes with one another: CACNA1C, CACNA2D2, CACNB1.
- Found in complexes with one another: CACNA1G, CACNA1H.
- Found in complexes with one another: DLG1, KCNA5.
- Found in complexes with one another: KCND3, KCNIP2.
- Found in complexes with one another: KCNE1, KCNQ1 [PMID 12623297, 14681455, 20974964, 25037568].
- Found in complexes with one another: KCNJ2, KCNJ4.
- Found in complexes with one another: KCNJ3, KCNJ5 [PMID 9478984, 9765280, 14681455].
- Found in complexes with one another: TPM1, TPM2.